Disease: Atopic myelitis
KEGG disease H01863
Also called: Eosinophilic myelitis
Category: Immune system disease

Atopic myelitis, also described as idiopathic eosinophilic myelitis, is a rare disease that consists of localised and persistent inflammation of the spinal cord. It has been reported predominantly in Japan. This disease has specific features of elevated serum IgE level, active reaction to mite or cedar pollen specific antigen and stepwise progression of mostly the sensory symptoms. Atopic myelitis is often with coexistent atopic diseases, such as atopic dermatitis, bronchial asthma, allergic rhinitis and food allergies. Although the pathogenesis is still poorly understood, it has been reported that CCL11 and IL-9 were significantly increased in patients with atopic myelitis. Upregulation of CCL11 and IL-9 explain quite well the eosinophilic inflammation of the spinal cord. It has been suggested that immunotherapy, such as corticosteroids, intravenous immunoglobulin (IVIG), and plasma exchanges (PE), are effective in atopic myelitis, and that PE is the most beneficial immunotherapy.

[Classification]
- Human diseases in ICD-11 classification > 08 Diseases of the nervous system > Spinal cord disorders excluding trauma > 8B41  Myelitis

[Comment]
- See also H00079 Asthma and H01358 Atopic dermatitis.

[Cross-references]
- ICD-11: 8B41

[References]
- Tanaka M et al. Distinct CSF cytokine/chemokine profiles in atopic myelitis and other causes of myelitis. Neurology 71:974-81 (2008) doi:10.1212/01.wnl.0000326589.57128.c3
- Gregoire SM et al. Atopic myelitis: a clinical, biological, radiological and histopathological diagnosis. J Neurol Sci 247:231-5 (2006) doi:10.1016/j.jns.2006.05.045
- Murai H et al. Effect of immunotherapy in myelitis with atopic diathesis. J Neurol Sci 227:39-47 (2004) doi:10.1016/j.jns.2004.08.001
